Peptidoglycan biosynthesis in Methylobacillus flagellatus (strain ATCC 51484 / DSM 6875 / VKM B-1610 / KT)

Class: Cell wall biogenesis

Member: D-alanine--D-alanine ligase, gene ddl (Mfla_2266), UniProt Q1GZ04, EC 6.3.2.4
  2 D-alanine + ATP = D-alanyl-D-alanine + ADP + phosphate + H(+) [RHEA:11224]
  Cofactors: Mg(2+), Mn(2+)
  Location: Cytoplasm
  Function: Cell wall formation.
  Evidence for the pathway: by sequence model
Member: Phospho-N-acetylmuramoyl-pentapeptide-transferase, gene mraY (Mfla_2272), UniProt Q1GYZ8, EC 2.7.8.13
  UDP-N-acetyl-alpha-D-muramoyl-L-alanyl-gamma-D-glutamyl-meso-2,6-diaminopimeloyl-D-alanyl-D-alanine + di-trans,octa-cis-undecaprenyl phosphate = di-trans,octa-cis-undecaprenyl diphospho-N-acetyl-alpha-D-muramoyl-L-alanyl-D-glutamyl-meso-2,6-diaminopimeloyl-D-alanyl-D-alanine + UMP [RHEA:28386]
  Cofactors: Mg(2+)
  Location: Cell inner membrane; Multi-pass membrane protein
  Function: Catalyzes the initial step of the lipid cycle reactions in the biosynthesis of the cell wall peptidoglycan: transfers peptidoglycan precursor phospho-MurNAc-pentapeptide from UDP-MurNAc-pentapeptide onto the lipid carrier undecaprenyl phosphate, yielding undecaprenyl-pyrophosphoryl-MurNAc-pentapeptide, known as lipid I.
  Evidence for the pathway: by sequence model
Member: Biosynthetic peptidoglycan transglycosylase, gene mtgA (Mfla_2444), UniProt Q1GYH8, EC 2.4.99.28
  [GlcNAc-(1->4)-Mur2Ac(oyl-L-Ala-gamma-D-Glu-L-Lys-D-Ala-D-Ala)](n)-di-trans,octa-cis-undecaprenyl diphosphate + beta-D-GlcNAc-(1->4)-Mur2Ac(oyl-L-Ala-gamma-D-Glu-L-Lys-D-Ala-D-Ala)-di-trans,octa-cis-undecaprenyl diphosphate = [GlcNAc-(1->4)-Mur2Ac(oyl-L-Ala-gamma-D-Glu-L-Lys-D-Ala-D-Ala)](n+1)-di-trans,octa-cis-undecaprenyl diphosphate + di-trans,octa-cis-undecaprenyl diphosphate + H(+) [RHEA:23708]
  Location: Cell inner membrane; Single-pass membrane protein
  Function: Peptidoglycan polymerase that catalyzes glycan chain elongation from lipid-linked precursors.
  Evidence for the pathway: by sequence model
Member: UDP-N-acetylglucosamine 1-carboxyvinyltransferase, gene murA (Mfla_0246), UniProt Q1H4S0, EC 2.5.1.7
  phosphoenolpyruvate + UDP-N-acetyl-alpha-D-glucosamine = UDP-N-acetyl-3-O-(1-carboxyvinyl)-alpha-D-glucosamine + phosphate [RHEA:18681]
  Location: Cytoplasm
  Function: Cell wall formation. Adds enolpyruvyl to UDP-N-acetylglucosamine.
  Evidence for the pathway: by sequence model
Member: UDP-N-acetylmuramate--L-alanine ligase, gene murC (Mfla_2268), UniProt Q1GZ02, EC 6.3.2.8
  UDP-N-acetyl-alpha-D-muramate + L-alanine + ATP = UDP-N-acetyl-alpha-D-muramoyl-L-alanine + ADP + phosphate + H(+) [RHEA:23372]
  Location: Cytoplasm
  Function: Cell wall formation.
  Evidence for the pathway: by sequence model
Member: UDP-N-acetylmuramoylalanine--D-glutamate ligase, gene murD (Mfla_2271), UniProt Q1GYZ9, EC 6.3.2.9
  UDP-N-acetyl-alpha-D-muramoyl-L-alanine + D-glutamate + ATP = UDP-N-acetyl-alpha-D-muramoyl-L-alanyl-D-glutamate + ADP + phosphate + H(+) [RHEA:16429]
  Location: Cytoplasm
  Evidence for the pathway: by sequence model
Member: UDP-N-acetylglucosamine--N-acetylmuramyl-(pentapeptide) pyrophosphoryl-undecaprenol N-acetylglucosamine transferase, gene murG (Mfla_2269), UniProt Q1GZ01, EC 2.4.1.227
  di-trans,octa-cis-undecaprenyl diphospho-N-acetyl-alpha-D-muramoyl-L-alanyl-D-glutamyl-meso-2,6-diaminopimeloyl-D-alanyl-D-alanine + UDP-N-acetyl-alpha-D-glucosamine = di-trans,octa-cis-undecaprenyl diphospho-[N-acetyl-alpha-D-glucosaminyl-(1->4)]-N-acetyl-alpha-D-muramoyl-L-alanyl-D-glutamyl-meso-2,6-diaminopimeloyl-D-alanyl-D-alanine + UDP + H(+) [RHEA:31227]
  Location: Cell inner membrane; Peripheral membrane protein; Cytoplasmic side
  Function: Cell wall formation. Catalyzes the transfer of a GlcNAc subunit on undecaprenyl-pyrophosphoryl-MurNAc-pentapeptide (lipid intermediate I) to form undecaprenyl-pyrophosphoryl-MurNAc-(pentapeptide)GlcNAc (lipid intermediate II).
  Evidence for the pathway: by sequence model
